NrtR regulon
Streptomyces griseus subsp. griseus NBRC 13350, RegPrecise 3

Biological process: NAD biosynthesis
Effector: Adenosine diphosphate ribose
Regulator family: NrtR
Regulator locus tag: SGR_5732, SGR_1704
Regulog: NrtR - Streptomycetaceae
Regulator type: Transcription factor
Regulation mode: repressor
Size: 8 genes in 4 operons
Method: comparative genomics reconstruction; positions are relative to the first gene's start codon

Regulated operons:
Operon orfX-orfY
  Sites: TAATAGTCACCTTGACTCTAA at -70 (score 6); TTATCGTCGCCATGACGAAAT at -37 (score 4.8)
  orfX (SGR_831): NrtR-regulated hypothetical OrfX
  orfY (SGR_832): NrtR-regulated hypothetical OrfY
Operon pnuC-nadR-nrtR1-draG
  Site: TTATAGTCAGAGTGACTATTA at -11 (score 6.4)
  pnuC (SGR_5730): Ribosyl nicotinamide transporter, PnuC family
  nadR (SGR_5731): Nicotinamide-nucleotide adenylyltransferase, NadR family (EC 2.7.7.1) / Ribosylnicotinamide kinase (EC 2.7.1.22)
  nrtR1 (SGR_5732): Nudix-related transcriptional regulator NrtR
  draG (SGR_5733): NrtR-regulated ADP-ribosyl-glycohydrolase DraG
Operon nrtR2
  Site: TTATCGTCAGGCAGACGACTA at -31 (score 4.9)
  nrtR2 (SGR_1704): Nudix-related transcriptional regulator NrtR
Operon nadE
  Site: ATCGCGTCAGAAAGACGATTA at -32 (score 4.4)
  nadE (SGR_5258): NAD synthetase (EC 6.3.1.5)
